Drug: Inupadenant (USAN)
KEGG drug D11978

[Properties]
- Formula: C25H26F2N8O4S2
- Exact mass: 604.1487
- Mol weight: 604.66

[Efficacy]
- Antineoplastic, Adenosine A2A receptor antagonist

[Targets]
- ADORA2A

[Pathways of the targets]
- cAMP signaling pathway (hsa04024)
- Neuroactive ligand-receptor interaction (hsa04080)

[Classification]
- Target-based classification of drugs > G Protein-coupled receptors > Rhodopsin family > Adenosine > ADORA2A

[Comment]
- Chemical structure group: DG03145

[Cross-references]
- CAS: 2246607-08-7
- PubChem: 497620391
